putative thiamine transport system ATP-binding protein
KEGG ortholog K05779
Symbol: ynjD

## Functional classification
- KEGG Orthology (KO) > Brite Hierarchies > Protein families: signaling and cellular processes > Transporters
- Transporters > ABC transporters, prokaryotic type > Mineral and organic ion transporters > Putative thiamine transporter

## Genes in model organisms
- Escherichia coli K-12 MG1655: ynjD

## Cross-references
- COG: COG4136
- TC: 3.A.1.19.4

## References
- Moussatova A et al. ATP-binding cassette transporters in Escherichia coli. Biochim Biophys Acta 1778:1757-71 (2008) doi:10.1016/j.bbamem.2008.06.009
